Left side:
- dADP [dADP(3−)]: CHEBI:57667; formula C10H12N5O9P2, charge -3; SMILES Nc1ncnc2c1ncn2[C@H]1C[C@H](O)[C@@H](COP(=O)([O-])OP(=O)([O-])[O-])O1
- H2O [water]: CHEBI:15377; formula H2O, charge 0; SMILES O
Right side:
- 2'-deoxyadenosine: CHEBI:17256; formula C10H13N5O3, charge 0; SMILES Nc1ncnc2c1ncn2[C@H]1C[C@H](O)[C@@H](CO)O1
- diphosphate [diphosphate(3−)]: CHEBI:33019; formula HO7P2, charge -3; SMILES O=P([O-])([O-])OP(=O)([O-])O
Reaction SMILES (left to right): NC1=NC=NC2=C1N=CN2[C@H]1C[C@H](O)[C@@H](COP(=O)([O-])OP(=O)([O-])[O-])O1.[H]O[H]>>NC1=C2N=CN([C@H]3C[C@H](O)[C@@H](CO)O3)C2=NC=N1.O=P([O-])([O-])OP(=O)([O-])O
Status: approved, chemically balanced.

Enzymes curated in Swiss-Prot (4 proteins, 4 organisms):
- Acinetobacter phage SH-Ab 15497: datZ, dATP triphosphohydrolase (A0A2H5BHG9; experimental; PMID:33926954)
- Cyanophage S-2L (Cyanobacteria phage S-2L): datZ, dATP triphosphohydrolase (A0A7U3TCA2; experimental; PMID:33893297, PMID:33926954)
- Salmonella phage PMBT28: datZ, dATP triphosphohydrolase (A0A2L0V156; experimental; PMID:33926954)
- Vibrio phage phiVC8: datZ, dATP triphosphohydrolase (G3FFN4; by similarity)

Literature: PMID:33926954

These participants make up RHEA:67652: dADP + H2O = 2'-deoxyadenosine + diphosphate
